# Transferred to 1.3.8.1
EC 1.3.99.2
Class: Oxidoreductases > Acting on the CH-CH group of donors > With unknown physiological acceptors

[Comment]
Transferred entry: butyryl-CoA dehydrogenase. Now EC 1.3.8.1, butyryl-CoA dehydrogenase.

[History]
EC 1.3.99.2 created 1961 as EC 1.3.2.1, transferred 1964 to EC 1.3.99.2, deleted 2011
